Thymocytes
Organism: Homo sapiens
Source: PanglaoDB, cell type

Members (22):
1. BCL6, CD1A, CD1D, CD2, CD27, CD28, CD38, CD4, CD5, CD69, CD8A, CD99, CIDEA, CXCR4, EZR, IL2RA, NOTCH1, SLAMF1, TAGAP, TNF, TSHR, UCP2